Type: protein
Organism: Homo sapiens

Curated causal relations that act on it:
EDN1 (Endothelin-1) up-regulates [this protein] by binding.
  Evidence (PMID 16597412; Homo sapiens): Endothelin-1 (et-1) and angiotensin ii (angii), two potent vasoactive peptides involved in the regulation of cardiovascular homeostasis, also induce mitogenic and pro-angiogenic responses in vitro and in vivo. Both peptides are produced by cleavage of inactive precursors by metalloproteases (endothelin-converting enzyme and angiotensin-converting enzyme, respectively) and activate two subtypes of membrane receptors (eta-r and etb-r for et-1, at1r and at2r for angii) that all belong to the superfamily of g-protein coupled receptors.

EDN3 (Endothelin-3) up-regulates [this protein] by binding.
  Evidence (PMID 8086489; Homo sapiens, ovary): These results demonstrate that lys-161 of the receptor is important for high affinity binding with et-3 which, in part, confers the non-selective binding characteristics of the etb receptor for et isopeptides.

Endothelin-1 (small molecule) up-regulates the activity of [this protein] by chemical activation.
  Evidence (PMID 31160049; Homo sapiens, HEK-293A cell; Ligand-GPCR dataset): Here we systematically quantified ligand-induced interactions between 148 GPCRs and all 11 unique G alpha subunit C-termini. For each receptor, we probed chimeric G alpha subunit activation via a transforming growth factor-alpha (TGF alpha) shedding response in HEK293 cells lacking endogenous Gq/11- and G12/13- signaling.   We defined positive coupling if any member of the subfamily scored LogRAi ≥ -1 and negative coupling if all of the members scored LogRAi < -1 (Figure 3A-B). ROC analysis gives AUC = 0.78 (Figure S4A) when considering high-confidence known coupling data and suggested a threshold of LogRAi ≥ -1.0 for defining true couplings.   The score associated to this interaction has a LogRAi ≥ -1.0.

Regulated entity: EDNRB
Identifier: P24530
Protein name: Endothelin receptor type B